Ortholog: B-cell CLL/lymphoma 10
KEGG ortholog K07368
Symbol: BCL10

Pathways:
NF-kappa B signaling pathway (map04064)
C-type lectin receptor signaling pathway (map04625)
T cell receptor signaling pathway (map04660)
B cell receptor signaling pathway (map04662)
Shigellosis (map05131)
Tuberculosis (map05152)

Diseases:
Combined immunodeficiency (H00093)
Non-Hodgkin lymphoma (H02418)

Genes in model organisms:
Homo sapiens (human): BCL10
Mus musculus (house mouse): Bcl10
Rattus norvegicus (rat): Bcl10
Danio rerio (zebrafish): bcl10

References:
Rebeaud F et al. The proteolytic activity of the paracaspase MALT1 is key in T cell activation. Nat Immunol 9:272-81 (2008) doi:10.1038/ni1568
Koseki T et al. CIPER, a novel NF kappaB-activating protein containing a caspase recruitment domain with homology to Herpesvirus-2 protein E10. J Biol Chem 274:9955-61 (1999) doi:10.1074/jbc.274.15.9955
